Pathway figure: Schematic view of signaling events elicited by LPS in RPE cells
Paper: Lipopolysaccharide-Induced Autophagy Mediates Retinal Pigment Epithelium Cells Survival. Modulation by the Phospholipase D Pathway. Vicente Bermúdez, et al. Front Cell Neurosci. 2019;13:154. PMC6497095, F9
Candidate Homo sapiens genes, from OCR of the figure and alias matching: PC, PLD1, PLD2, RPE

Caption: Schematic view of signaling events elicited by LPS in RPE cells. (A) PLD activation, ROS generation and NFκB nuclear translocation are part of the inflammatory signaling cascade induced in RPE cells exposed to LPS that ultimately leads to cell viability loss. RPE cells answer to LPS also involves the induction of the autophagic process which mediates cells survival. (B) When PLD1 and PLD2 are inhibited, the inflammatory response of RPE cells is reduced and autophagy is enhanced, possibly through a reduced phosphatidic acid (PA)-dependent mTORC1 activation, leading to RPE cell survival. Dashed arrows and question marks indicate possible but unstudied mechanisms.
